(+)-artemisinic alcohol + NAD(+) = (+)-artemisinic aldehyde + NADH + H(+)
Rhea reaction RHEA:60712

Left side:
- (+)-artemisinic alcohol: CHEBI:64783; formula C15H24O, charge 0; SMILES C=C(CO)[C@@H]1CC[C@@H](C)[C@@H]2CCC(C)=C[C@@H]21
- NAD(+) [NAD(1−)]: CHEBI:57540; formula C21H26N7O14P2, charge -1; SMILES NC(=O)c1ccc[n+]([C@@H]2O[C@H](COP(=O)([O-])OP(=O)([O-])OC[C@H]3O[C@@H](n4cnc5c(N)ncnc54)[C@H](O)[C@@H]3O)[C@@H](O)[C@H]2O)c1
Right side:
- (+)-artemisinic aldehyde [artemisinic aldehyde]: CHEBI:64688; formula C15H22O, charge 0; SMILES C=C(C=O)[C@@H]1CC[C@@H](C)[C@@H]2CCC(C)=C[C@@H]21
- NADH [NADH(2−)]: CHEBI:57945; formula C21H27N7O14P2, charge -2; SMILES NC(=O)C1=CN([C@@H]2O[C@H](COP(=O)([O-])OP(=O)([O-])OC[C@H]3O[C@@H](n4cnc5c(N)ncnc54)[C@H](O)[C@@H]3O)[C@@H](O)[C@H]2O)C=CC1
- H(+) [hydron]: CHEBI:15378; formula H, charge 1; SMILES [H+]
Reaction SMILES (left to right): [H][C@@]12CCC(C)=C[C@]1([H])[C@H](C(=C)CO)CC[C@H]2C.NC(=O)C1=CC=C[N+]([C@@H]2O[C@H](COP(=O)([O-])OP(=O)([O-])OC[C@H]3O[C@@H](N4C=NC5=C4N=CN=C5N)[C@H](O)[C@@H]3O)[C@@H](O)[C@H]2O)=C1>>[H][C@@]12CCC(C)=C[C@]1([H])[C@H](C(=C)C=O)CC[C@H]2C.NC(=O)C1=CN([C@@H]2O[C@H](COP(=O)([O-])OP(=O)([O-])OC[C@H]3O[C@@H](N4C=NC5=C4N=CN=C5N)[C@H](O)[C@@H]3O)[C@@H](O)[C@H]2O)C=CC1.[H+]
Status: approved, chemically balanced.
Gene Ontology function: GO:0004022 alcohol dehydrogenase (NAD+) activity
Specific form of: a primary alcohol + NAD(+) = an aldehyde + NADH + H(+) (RHEA:10736)

Enzymes curated in Swiss-Prot (1 proteins, 1 organisms):
- Artemisia annua (Sweet wormwood): ADH1, Alcohol dehydrogenase 1 (A0A2U1Q018; physiological direction left-to-right; experimental; PMID:23575629)

Literature: PMID:23575629
